Adenosylcobalamin biosynthesis in Methanoculleus marisnigri (strain ATCC 35101 / DSM 1498 / JR1)

Class: Cofactor biosynthesis

Member: Probable cobyric acid synthase, gene cobQ (Memar_1999), UniProt A3CX25
  Function: Catalyzes amidations at positions B, D, E, and G on adenosylcobyrinic A,C-diamide. NH(2) groups are provided by glutamine, and one molecule of ATP is hydrogenolyzed for each amidation.
  Evidence for the pathway: by sequence model

Sub-pathway: cob(II)yrinate a,c-diamide from sirohydrochlorin (anaerobic route)
Step 6 of 10: Cobalt-precorrin-5B C(1)-methyltransferase, gene cbiD (Memar_0514), UniProt A3CSU7, EC 2.1.1.195
  Co-precorrin-5B + S-adenosyl-L-methionine = Co-precorrin-6A + S-adenosyl-L-homocysteine [RHEA:26285]
  Function: Catalyzes the methylation of C-1 in cobalt-precorrin-5B to form cobalt-precorrin-6A.
  Evidence for the pathway: by sequence model
